Possible Mus musculus genes, matched automatically to the figure's text: Ramp1, Calcrl, ac

Caption: Schematic representation showing that nociceptive nerve-derived CGRP, but not substance P, acts via CGRP receptors on HSCs to enhance their mobilization via cAMP-medicated signalling pathway.
Paper: Nociceptive nerves regulate haematopoietic stem cell mobilization. Xin Gao, et al. Nature. ;589(7843):591-596. PMC7856173, F10
Pathway figure: Nociceptor-mediated HSC mobilization
